Regulog: LutR - Bacillales
Species: Bacillales
Database: RegPrecise 3
Biological process: Lactate utilization
Effector: L-lactate
Regulator family: GntR/Others
Regulator type: Transcription factor
Regulation mode: repressor
Genomes: Bacillus clausii KSM-K16 (4 genes); Oceanobacillus iheyensis HTE831 (5 genes); Bacillus subtilis subsp. subtilis str. 168 (5 genes); Bacillus cereus ATCC 14579 (3 genes); Geobacillus kaustophilus HTA426 (4 genes); Bacillus halodurans C-125 (4 genes); Bacillus licheniformis DSM 13 (5 genes); Bacillus pumilus SAFR-032 (3 genes); Bacillus amyloliquefaciens FZB42 (5 genes); Anoxybacillus flavithermus WK1 (5 genes)
Most common sites: ATAGTCATCTGATGACCAT, AAGGTCATCAGATGACCTT, CCAGTCATCAGATGATCAT, ATGATCATCTGATGACTGG, CAGGTCATCAGATGACCTG, TAAGTCATCTGATGACCAT

Regulated gene orthologs, most conserved first:
- lutA (Predicted L-lactate dehydrogenase, Fe-S oxidoreductase subunit): 10 of 10 genomes (ABC0975, OB0370, BSU34050, BC1303, GK0395, BH1832, BLi03675, BPUM_1672, RBAM_031470, Aflv_2009)
- lutB (Predicted L-lactate dehydrogenase, Iron-sulfur cluster-binding subunit): 10 of 10 genomes (ABC0976, OB0371, BSU34040, BC1304, GK0394, BH1833, BLi03674, BPUM_1673, RBAM_031460, Aflv_2008)
- lutC (Predicted L-lactate dehydrogenase, hypothetical protein subunit): 10 of 10 genomes (ABC0977, OB0372, BSU34030, BC1305, GK0393, BH1834, BLi03673, BPUM_1674, RBAM_031450, Aflv_2007)
- lutP (L-lactate permease): 8 of 10 genomes (ABC0974, OB0368, BSU34190, GK0398, BH1831, BLi03677, RBAM_031500, Aflv_2011)
- lutR (Transcriptional regulator of L-lactate utilization, GntR family): 5 of 10 genomes (OB0369, BSU34180, BLi03676, RBAM_031490, Aflv_2010)
